enabled by ERD1 Scer
Organism: Saccharomyces cerevisiae S288C
Type: Gene Ontology causal activity model
Gene products: ERD1

Activities:
1. activity of ERD1 [mutant phenotype: PMID 34821548]
   is causally upstream of or within retrograde transport, vesicle recycling within Golgi [mutant phenotype: PMID 34821548]